Organism: Paraburkholderia phytofirmans (strain DSM 17436 / LMG 22146 / PsJN) (Burkholderia phytofirmans)

Member: D-alanine--D-alanine ligase, gene ddl (Bphyt_3468), UniProt B2SYX3, EC 6.3.2.4
  2 D-alanine + ATP = D-alanyl-D-alanine + ADP + phosphate + H(+) [RHEA:11224]
  Cofactors: Mg(2+), Mn(2+)
  Location: Cytoplasm
  Function: Cell wall formation.
  Evidence for the pathway: by sequence model
Member: Phospho-N-acetylmuramoyl-pentapeptide-transferase, gene mraY (Bphyt_3473), UniProt B2SYX9, EC 2.7.8.13
  UDP-N-acetyl-alpha-D-muramoyl-L-alanyl-gamma-D-glutamyl-meso-2,6-diaminopimeloyl-D-alanyl-D-alanine + di-trans,octa-cis-undecaprenyl phosphate = di-trans,octa-cis-undecaprenyl diphospho-N-acetyl-alpha-D-muramoyl-L-alanyl-D-glutamyl-meso-2,6-diaminopimeloyl-D-alanyl-D-alanine + UMP [RHEA:28386]
  Cofactors: Mg(2+)
  Location: Cell inner membrane; Multi-pass membrane protein
  Evidence for the pathway: by sequence model
Member: Biosynthetic peptidoglycan transglycosylase, gene mtgA (Bphyt_3418), UniProt B2SYS3, EC 2.4.99.28
  [GlcNAc-(1->4)-Mur2Ac(oyl-L-Ala-gamma-D-Glu-L-Lys-D-Ala-D-Ala)](n)-di-trans,octa-cis-undecaprenyl diphosphate + beta-D-GlcNAc-(1->4)-Mur2Ac(oyl-L-Ala-gamma-D-Glu-L-Lys-D-Ala-D-Ala)-di-trans,octa-cis-undecaprenyl diphosphate = [GlcNAc-(1->4)-Mur2Ac(oyl-L-Ala-gamma-D-Glu-L-Lys-D-Ala-D-Ala)](n+1)-di-trans,octa-cis-undecaprenyl diphosphate + di-trans,octa-cis-undecaprenyl diphosphate + H(+) [RHEA:23708]
  Location: Cell inner membrane; Single-pass membrane protein
  Evidence for the pathway: by sequence model
Member: UDP-N-acetylglucosamine 1-carboxyvinyltransferase, gene murA (Bphyt_3562), UniProt B2SZ71, EC 2.5.1.7
  phosphoenolpyruvate + UDP-N-acetyl-alpha-D-glucosamine = UDP-N-acetyl-3-O-(1-carboxyvinyl)-alpha-D-glucosamine + phosphate [RHEA:18681]
  Location: Cytoplasm
  Function: Cell wall formation. Adds enolpyruvyl to UDP-N-acetylglucosamine.
  Evidence for the pathway: by sequence model
Member: UDP-N-acetylenolpyruvoylglucosamine reductase, gene murB (Bphyt_3207), UniProt B2SY64, EC 1.3.1.98
  UDP-N-acetyl-alpha-D-muramate + NADP(+) = UDP-N-acetyl-3-O-(1-carboxyvinyl)-alpha-D-glucosamine + NADPH + H(+) [RHEA:12248]
  Cofactors: FAD
  Location: Cytoplasm
  Function: Cell wall formation.
  Evidence for the pathway: by sequence model
Member: UDP-N-acetylmuramate--L-alanine ligase, gene murC (Bphyt_3469), UniProt B2SYX4, EC 6.3.2.8
  UDP-N-acetyl-alpha-D-muramate + L-alanine + ATP = UDP-N-acetyl-alpha-D-muramoyl-L-alanine + ADP + phosphate + H(+) [RHEA:23372]
  Location: Cytoplasm
  Evidence for the pathway: by sequence model
Member: UDP-N-acetylmuramoylalanine--D-glutamate ligase, gene murD (Bphyt_3472), UniProt B2SYX8, EC 6.3.2.9
  UDP-N-acetyl-alpha-D-muramoyl-L-alanine + D-glutamate + ATP = UDP-N-acetyl-alpha-D-muramoyl-L-alanyl-D-glutamate + ADP + phosphate + H(+) [RHEA:16429]
  Location: Cytoplasm
  Evidence for the pathway: by sequence model
Member: UDP-N-acetylglucosamine--N-acetylmuramyl-(pentapeptide) pyrophosphoryl-undecaprenol N-acetylglucosamine transferase, gene murG (Bphyt_3470), UniProt B2SYX6, EC 2.4.1.227
  di-trans,octa-cis-undecaprenyl diphospho-N-acetyl-alpha-D-muramoyl-L-alanyl-D-glutamyl-meso-2,6-diaminopimeloyl-D-alanyl-D-alanine + UDP-N-acetyl-alpha-D-glucosamine = di-trans,octa-cis-undecaprenyl diphospho-[N-acetyl-alpha-D-glucosaminyl-(1->4)]-N-acetyl-alpha-D-muramoyl-L-alanyl-D-glutamyl-meso-2,6-diaminopimeloyl-D-alanyl-D-alanine + UDP + H(+) [RHEA:31227]
  Location: Cell inner membrane; Peripheral membrane protein; Cytoplasmic side
  Function: Cell wall formation. Catalyzes the transfer of a GlcNAc subunit on undecaprenyl-pyrophosphoryl-MurNAc-pentapeptide (lipid intermediate I) to form undecaprenyl-pyrophosphoryl-MurNAc-(pentapeptide)GlcNAc (lipid intermediate II).
  Evidence for the pathway: by sequence model

Pathway: peptidoglycan biosynthesis (cell wall biogenesis) in Paraburkholderia phytofirmans (strain DSM 17436 / LMG 22146 / PsJN) (Burkholderia phytofirmans).
